An enzyme

Reaction
* Cleavage of Asn3!Gln, Gln4!His, His10!Leu, Ala14!Leu, and Tyr16!Leu in insulin B chain

Name of this enzyme: ophiolysin
EC 3.4.24.51
Class: Hydrolases > Acting on peptide bonds (peptidases) > Metalloendopeptidases
Also called: Ophiophagus metalloendopeptidase

Comment
* A 70 kDa endopeptidase from the venom of the king cobra (Ophiophagus hannah)

History
* EC 3.4.24.51 created 1992

References
* Yamakawa Y and Omori-Satoh T. A protease in the venom of king cobra (Ophiophagus hannah): purification, characterization and substrate specificity on oxidized insulin B-chain. Toxicon 26:1145-55 (1988) PMID:3070833
